Possible Homo sapiens genes, matched automatically to the figure's text: PTPRA, FLOT2, DSP, HLA-DRA, SPN, IFITM2, CD48, FYN, KRT13, HCK, MARCKS, FGR, SCIMP, IGL, SRC, FCER2, ITGAL, LCK, PTPRC, PTAFR, ANKH, F2, SLC44A2, CD9, CD2, OAS2, HLA-A, CYBB, CANX, TNIK, KRT9, LSR, BTLA, ATIC, RPN2, PLXNB2, ACADM

Paper: PMC4747727
Pathway figure: Proteomics analysis of exosomes from EBV-driven LCLs compared with exosomes from CD40L-stimulated B cells shows “immune system process” as the most represented pathway, and an enrichment in “integrin-mediated signaling” and “cell adhesion” terms
